NR1I2: innate immunity interactions
Curated in InnateDB. Organism: Homo sapiens.

Chek1 interacts with NR1I2 (physical association). anti tag coimmunoprecipitation, epithelial cell, osteosarcoma cell line, PMID 24356582
NR1I2 interacts with NLRP3 (physical association; NLRP3 dna). chromatin immunoprecipitation assay, endothelial cell, umbilical vein endothelial cell line, PMID 25202020
NR1I2 interacts with SLC13A5 (physical association; SLC13A5 dna). chromatin immunoprecipitation assay, hepatocyte, liver, PMID 25628225